SynGO synapse annotation of Dgki
Organism: Rattus norvegicus
Type: Gene Ontology causal activity model
Rationale: DGKI was enriched in postsynaptic density fractions. DGKI was localized in cell bodies, dendrites, dendritic spines, and axon terminals. 26/01/2018 Pim Authors state: - "In the cerebellar Purkinje and molecular layers, DGKι signals were detected in cell bodies, dendritic spines, and axon terminals (Figure 3E-G). " - "Quantitative analysis indicated that DGKι signals are present in 13.3±2.5% of axon terminals and 44.2±4.0% of dendritic spines in the hippocampal CA1 region (n=3 animals for wild type (WT) and knockout (KO); total area analysed, 232.2 μm2/animal). ". Experimental description: Materials and methods Animals Sprague-Dawley rats (280-300 g) were used for rat neuron culture, in vivo coimmunoprecipitation, immunoblot analysis, and electron microscopy.
Gene products: Dgki

Annotated activities:
1. activity of Dgki [PMID 21119615]
   occurs in: extrinsic component of postsynaptic density membrane (part of glutamatergic synapse (part of hippocampal formation)) [PMID 21119615]

2. activity of Dgki [PMID 21119615]
   occurs in: extrinsic component of postsynaptic density membrane (part of glutamatergic synapse (part of cerebellum)) [PMID 21119615]